# dihydroorotase (Dihydroorotase, pyrC, UniProt P05020)

Organism: Escherichia coli K-12
Cofactors: Zinc
EC: 3.5.2.3
Copies in the complex: 2

## Function
Involved in hydrolase activity. (S)-dihydroorotate + H(2)O = N-carbamoyl-L- aspartate.

## Reactions catalysed
 N-carbamoyl-L-aspartate + Hydrogen Ion => Water + 4,5-Dihydroorotic acid